D-galactose 6-phosphate degradation in Streptococcus suis (strain 05ZYH33)

Class: Carbohydrate metabolism

Sub-pathway: D-tagatose 6-phosphate from D-galactose 6-phosphate
Step 1 of 1: Galactose-6-phosphate isomerase subunit LacB, gene lacB (SSU05_1042), UniProt A4VV69, EC 5.3.1.26
  aldehydo-D-galactose 6-phosphate = keto-D-tagatose 6-phosphate [RHEA:13033]
  Evidence for the pathway: by sequence model
